Organism: Arabidopsis thaliana

Ligands in cell-cell communication lists:
CHIA: listed by PlantPhoneDB; from interactome2.0
MPL1: listed by PlantPhoneDB; from interactome2.0
SYP61 (Syntaxin-61): listed by PlantPhoneDB; from STRING

Receptor: VAMP725
Protein name: Vesicle-associated membrane protein 725